SynGO synapse annotation of Scrib
Organism: Rattus norvegicus
Type: Gene Ontology causal activity model
Rationale: Fig.1B-F: "Scribble1 Interacts with the PDZ Binding Domain of the GluN2A and GluN2B Subunits" Fig1. I-K: "The Spatio temporal Localization of Scribble1 Matches that of NMDARs" Using postembedding immunogold electron microscopy, we showed that Scrib1 is localized with NMDARs postsynaptically at excitatory synapses in the stratum radiatum of the CA1 region of the hippocampus (Figures 1I-1K and S1A-S1G; Scrib1: 5 nm gold particles and GluN1: 15 nm gold particles). 11/12/2017 Pim - Based on the interaction with membrane associated proteins NR2A and NR2B, the "extrinsic component of ... membrane" term was chosen.. Experimental description: "All rats were Sprague-Dawley between embryonic day 18 (E18) and 10 weeks old at the time of experiments. R"

Annotated activities:
1. activity of Scrib [PMID 25310985]
   occurs in: extrinsic component of postsynaptic density membrane (part of glutamatergic synapse (part of hippocampal formation)) [PMID 25310985]

Gene products: Scrib